dIMP + inosine = 2'-deoxyinosine + IMP
Rhea reaction RHEA:69572

Left side:
- dIMP [2'-deoxyinosine 5'-phosphate(2−)]: CHEBI:61194; formula C10H11N4O7P, charge -2; SMILES O=c1[nH]cnc2c1ncn2[C@H]1C[C@H](O)[C@@H](COP(=O)([O-])[O-])O1
- inosine: CHEBI:17596; formula C10H12N4O5, charge 0; SMILES OC[C@H]1O[C@@H](n2cnc3c(O)ncnc32)[C@H](O)[C@@H]1O
Right side:
- 2'-deoxyinosine: CHEBI:28997; formula C10H12N4O4, charge 0; SMILES O=c1[nH]cnc2c1ncn2[C@H]1C[C@H](O)[C@@H](CO)O1
- IMP [IMP(2−)]: CHEBI:58053; formula C10H11N4O8P, charge -2; SMILES O=c1[nH]cnc2c1ncn2[C@@H]1O[C@H](COP(=O)([O-])[O-])[C@@H](O)[C@H]1O
Reaction SMILES (left to right): O=C1NC=NC2=C1N=CN2[C@H]1C[C@H](O)[C@@H](COP(=O)([O-])[O-])O1.OC[C@H]1O[C@@H](N2C=NC3=C(O)N=CN=C32)[C@H](O)[C@@H]1O>>O=C1NC=NC2=C1N=CN2[C@H]1C[C@H](O)[C@@H](CO)O1.O=C1NC=NC2=C1N=CN2[C@@H]1O[C@H](COP(=O)([O-])[O-])[C@@H](O)[C@H]1O
Status: approved, chemically balanced.
Gene Ontology function: GO:0050146 nucleoside phosphotransferase activity
Specific form of: a 2'-deoxyribonucleoside + a ribonucleoside 5'-phosphate = a ribonucleoside + a 2'-deoxyribonucleoside 5'-phosphate (RHEA:19961)

Enzymes curated in Swiss-Prot (8 proteins, 8 organisms):
- Bos taurus (Bovine): NT5C2, Cytosolic purine 5'-nucleotidase (O46411; experimental; PMID:8031149, PMID:9371705)
- Homo sapiens (Human): NT5C2, Cytosolic purine 5'-nucleotidase (P49902; experimental; PMID:1659319, PMID:9371705)
- Gallus gallus (Chicken): NT5C2, Cytosolic purine 5'-nucleotidase (Q5ZIZ4; by similarity)
- Mus musculus (Mouse): Nt5c2, Cytosolic purine 5'-nucleotidase (Q3V1L4; by similarity)
- Pongo abelii (Sumatran orangutan) (Pongo pygmaeus abelii): NT5C2, Cytosolic purine 5'-nucleotidase (Q5RA22; by similarity)
- Rattus norvegicus (Rat): Nt5c2, Cytosolic purine 5'-nucleotidase (D3ZMY7; by similarity)
- Xenopus laevis (African clawed frog): nt5c2, Cytosolic purine 5'-nucleotidase (Q6DKB0; by similarity)
- Xenopus tropicalis (Western clawed frog) (Silurana tropicalis): nt5c2, Cytosolic purine 5'-nucleotidase (Q5EBF1; by similarity)

Literature: PMID:9371705, PMID:8031149, PMID:1659319
